Relations of Homo sapiens CEP104 in Comparative Toxicogenomics Database, through Pathway Commons

CEP104 is affected by Aflatoxin B2 alpha [PMID 30157460]; Arsenic [PMID 25304211]; Lactic Acid [PMID 30851411]; aflatoxin B1 [PMID 30157460]; aristolochic acid A [PMID 33212167]; avobenzone [PMID 31016361]; benzo[a]pyrene [PMID 27901495, 30157460]; benzo[e]pyrene [PMID 30157460]; copper(II) sulfate [PMID 19549813]; doxorubicin [PMID 29803840]; folic acid [PMID 21867686]; methapyrilene [PMID 30157460]; methotrexate [PMID 24449571]; paracetamol [PMID 26690555, 33387578]; sunitinib [PMID 31533062]; temozolomide [PMID 31758290]; testosterone enanthate [PMID 17440010]; urethane [PMID 28818685]; valproic acid [PMID 23179753, 24935251, 25979313, 29154799].